A compound

Properties
Formula: C16H16O2
Exact mass: 240.115
Mol weight: 240.297

Classification
Lipids > PK  Polyketides > PK13 Aromatic polyketides > PK1309 Diphenyl ethers, biphenyls, dibenzyls and stilbenes

The compound described above: 2,5-Dimethoxystilbene
KEGG compound C15131
Also called: 1,4-Dimethoxy-2-(2-phenylethenyl)benzene

Cross-references
PubChem: 17396128
ChEBI: 79649
LIPIDMAPS: LMPK13090026
NIKKAJI: J1.814.790D
